sphing-4-enine 1-phosphate + H2O = sphing-4-enine + phosphate
Rhea reaction RHEA:27518

Participants:
- sphing-4-enine 1-phosphate [sphingosine 1-phosphate(1−)]: CHEBI:60119; formula C18H37NO5P, charge -1; SMILES CCCCCCCCCCCCC/C=C/[C@@H](O)[C@@H]([NH3+])COP(=O)([O-])[O-]
- H2O [water]: CHEBI:15377; formula H2O, charge 0; SMILES O
- sphing-4-enine [sphingosine(1+)]: CHEBI:57756; formula C18H38NO2, charge 1; SMILES CCCCCCCCCCCCC/C=C/[C@@H](O)[C@@H]([NH3+])CO
- phosphate [hydrogenphosphate]: CHEBI:43474; formula HO4P, charge -2; SMILES O=P([O-])([O-])O
Reaction SMILES (left to right): CCCCCCCCCCCCC/C=C/[C@@H](O)[C@@H]([NH3+])COP(=O)([O-])[O-].[H]O[H]>>CCCCCCCCCCCCC/C=C/[C@@H](O)[C@@H]([NH3+])CO.O=P([O-])([O-])O
Status: approved, chemically balanced.
Gene Ontology function: GO:0042392 sphingosine-1-phosphate phosphatase activity
Cross-references: Reactome R-HSA-428690.4; Reactome R-HSA-428696.4; MetaCyc RXN3DJ-25; KEGG R06521
Specific form of: a sphingoid 1-phosphate + H2O = a sphingoid base + phosphate (RHEA:63952)

Enzymes curated in Swiss-Prot (18 proteins, 6 organisms):
- Homo sapiens (Human): PLPP1, Phospholipid phosphatase 1 (O14494; physiological direction left-to-right; experimental; PMID:17379599, PMID:9705349); PLPP3, Phospholipid phosphatase 3 (O14495; physiological direction left-to-right; experimental; PMID:27694435, PMID:9705349); PLPP2, Phospholipid phosphatase 2 (O43688; physiological direction left-to-right; experimental; PMID:9705349); SGPP2, Sphingosine-1-phosphate phosphatase 2 (Q8IWX5; physiological direction left-to-right; experimental; PMID:12411432, PMID:27059959, PMID:31916624); SGPP1, Sphingosine-1-phosphate phosphatase 1 (Q9BX95; physiological direction left-to-right; experimental; PMID:12815058, PMID:16782891)
- Mus musculus (Mouse): Plpp1, Phospholipid phosphatase 1 (Q61469; physiological direction left-to-right; experimental; PMID:10359651, PMID:17379599); Sgpp2, Sphingosine-1-phosphate phosphatase 2 (Q810K3; physiological direction left-to-right; experimental; PMID:27059959); Plpp3, Phospholipid phosphatase 3 (Q99JY8; physiological direction left-to-right; experimental; PMID:21319224); Plpp2, Phospholipid phosphatase 2 (Q9DAX2; physiological direction left-to-right; by similarity); Sgpp1, Sphingosine-1-phosphate phosphatase 1 (Q9JI99; physiological direction left-to-right; experimental; PMID:11756451)
- Rattus norvegicus (Rat): Plpp1, Phospholipid phosphatase 1 (O08564; physiological direction left-to-right; experimental; PMID:10359651, PMID:8663293); Plpp3, Phospholipid phosphatase 3 (P97544; physiological direction left-to-right; by similarity); Plpp2, Phospholipid phosphatase 2 (Q8K593; physiological direction left-to-right; by similarity); Sgpp1, Sphingosine-1-phosphate phosphatase 1 (Q99P55; physiological direction left-to-right; by similarity)
- Bos taurus (Bovine): PLPP2, Phospholipid phosphatase 2 (Q2HJ61; physiological direction left-to-right; by similarity); PLPP3, Phospholipid phosphatase 3 (Q3SZE3; physiological direction left-to-right; by similarity)
- Cavia porcellus (Guinea pig): PLPP1, Phospholipid phosphatase 1 (O88956; physiological direction left-to-right; by similarity)
- Sus scrofa (Pig): PLPP1, Phospholipid phosphatase 1 (P60588; physiological direction left-to-right; by similarity)

Literature: PMID:11756451, PMID:12815058, PMID:31916624, PMID:12411432, PMID:10359651, PMID:9305923
